Reaction: 8-methylnonanoyl-coA + vanillylamine = H(+) + dihydrocapsaicin + CoA
Mass and charge balanced.
Compounds:
- 8-methylnonanoyl-coA (MNXM1132335; metacycM:CPD-23343), C31H50N7O17P3S, charge -4, SMILES CC(C)CCCCCCC(=O)SCCNC(=O)CCNC(=O)[C@H](O)C(C)(C)COP(=O)([O-])OP(=O)([O-])OC[C@H]1O[C@@H](N2C=NC3=C2N=CN=C3N)[C@H](O)[C@@H]1OP(=O)([O-])[O-]
- vanillylamine (MNXM6475; chebi:149596), C8H12NO2, charge 1, SMILES COC1=C(O)C=CC(C[NH3+])=C1
- H(+) (MNXM1; mnx:PROTON), H, charge 1, SMILES [H+]
- dihydrocapsaicin (MNXM726636; chebi:46932), C18H29NO3, charge 0, SMILES COC1=CC(CNC(=O)CCCCCCC(C)C)=CC=C1O
- CoA (MNXM727276; chebi:57287), C21H32N7O16P3S, charge -4, SMILES CC(C)(COP(=O)([O-])OP(=O)([O-])OC[C@H]1O[C@@H](N2C=NC3=C2N=CN=C3N)[C@H](O)[C@@H]1OP(=O)([O-])[O-])[C@@H](O)C(=O)NCCC(=O)NCCS

The same reaction in each source database:
- MetaCyc: 8-methylnonanoyl-coA + vanillylamine => dihydrocapsaicin + coenzyme A + H+

Names: capsaicin synthase
EC numbers: 2.3.2.35 (capsaicin synthase)
Source identifiers: MetaCyc RXN-21139
MetaNetX MNXR192894
